Reaction: H(+) + androst-4-ene-3,17-dione + NADPH = NADP(+) + 5beta-androstane-3,17-dione
Mass and charge balanced.

The same reaction in each source database:
- KEGG: 5beta-Androstane-3,17-dione + NADP+ <=> H+ + NADPH + Androstenedione
- MetaCyc: 5beta-androstane-3,17-dione + NADP+ <= androstenedione + NADPH + H+
- Rhea: androst-4-ene-3,17-dione + NADPH + H(+) = 5beta-androstane-3,17-dione + NADP(+)
- SABIO-RK: H+ + NADPH + Androst-4-ene-3,17-dione = NADP+ + 5beta-Androstane-3,17-dione
- ModelSEED: NADP + 5beta-Androstane-3,17-dione = NADPH + H+ + Androstenedione

Names: 5beta-androstane-3,17-dione:NADP+ 4,5-oxidoreductase; R01835; Delta(4)-3-oxosteroid 5beta-reductase
EC numbers: 1.3.1.3 (Delta(4)-3-oxosteroid 5beta-reductase)
Source identifiers: KEGG R01835, MetaCyc RXN-16513, Rhea 46656, SABIO-RK 10858, ModelSEED rxn14099
MetaNetX MNXR147443
